Pathway figure: Merkel cell carcinoma
Paper: Merkel cell carcinoma. Jürgen C. Becker, et al. Nat Rev Dis Primers. 2017 Oct 26;3:17077-17077. PMC6054450, Figure 3
Automatic matches of the figure's words to Homo sapiens gene names (unchecked): RB1, TP53, NOTCH1, NOTCH2, KMT2A, KMT2C, KMT2D, ASXL1, ARID1A, SMARCA4, ARID1B, ATM, MSH2, BRCA2, BCOR, BRCA1, MTOR, MCC

Caption: Merkel cell carcinoma (MCC) develops from substantial changes in the genome that originate from ultraviolet light damage (including point mutations, amplifications, deletions and translocations) or integration of the Merkel cell polyomavirus (MCPyV) genome and expression of large T antigen (LT) and small T antigen (ST) that lead to perturbations in a variety of signalling pathways. The retinoblastoma-associated protein (RB1) pathway, which normally has tumour-suppressive roles, is altered by mutations in RB1 in MCPyV− MCC and by LT in MCPyV+ MCC, which perturbs the ability of RB1 to inhibit transcription factors of the E2F family. Cellular tumour antigen p53 (encoded by TP53) contributes to regulating the cell cycle by activating genes that negatively regulate cell division; NOTCH1 and NOTCH2 encode receptors involved in cell differentiation and proliferation. SNPs, single-nucleotide polymorphisms. *Mutation observed in most cases; ‡mutation observed frequently.
